ARHGEF2: pathway-derived functional interactions
Reactome functional interaction network. Organism: Homo sapiens.

- ARHGEF2 acts on [activation, catalysis] RAC1, RHOA.
- ARHGEF2 acts on [catalysis] RHOB, RHOC.
- ARHGEF2 is acted on by [expression control] SPI1.
- ARHGEF2 is functionally linked, without direction, to [same complex, shared input] DAB1, FYN, LRP8, RELN.
- ARHGEF2 is functionally linked, without direction, to [same complex] MAP2K7, MAP3K11, MAPK8, MAPK8IP1.